SynGO synapse annotation of Stx3
Organism: Mus musculus
Type: Gene Ontology causal activity model
Rationale: As other SNARE molecules, syntaxin 3 is involved in fusion reaction between membranes. In this paper, the authors provide evidence for the participation of a SNARE fusion complex between Q-SNAREs syntaxin 3 and SNAP47, and R-SNARE VAMP2/synaptobrevin 2 in the exocytic delivery of AMPAR to postsynaptic membrane during LTP. Furthermore, Jurado et al show that syntaxin 3 is not important for the basal constitutive exocytosis of AMPAR. The authors use shRNA-mediated KD of proteins of interest combined with molecular displacement and rescue experiments. shRNAs are delivered into neurons in vitro and in vivo: for the in vivo experiments, after targeting the proteins in CA1 pyramidal cells, acute slices are prepared from those animals and whole cell patch clamp recordings are carried out. In contrast to previous reports, Jurado et al find that only syntaxin-3 KD (and not syntaxin 1 or 4) impairs glycine-induced increase in GluA1 surface expression (fig. 1K) and LTP in acute slices (fig. 1L). In addition, these results are inversed by shRNA-resistent full length syntaxin 3. However, rescue experiments fail upon loss of complexin binding site or N-terminal Munc18-binding sequence in syntaxin 3 (Fig. 3 A-C and fig. 3 J-L, respectively), emphasizing their importance. Furthermore, SNAP-47 KD is also shown not to affect basal constitutive, but only LTP-related AMPAR exocytosis and its function is dependent on the SNARE motif (fig. 5-6). In this line of experiments, by using VAMP-2 KO mice Jarudo can show that VAMP2 is, in contrast to SNAP-47 and Syntaxin 4, required for basal AMPAR exocytosis, but is indispensable only for NMDAR-mediated LTP-induced AMPAR exocytosis (fig. 7). Taken together, these results suggest that a SNARE fusion machinery composed of syntaxin 3, SNAP-47 and VAMP2 is required for NMDAR-mediated AMPAR exocytic insertion into postsynaptic membranes during LTP.. Experimental description: Materials & Methods: In Vivo Injections CD1 (Charles River) mice (8-12 g) were prepared for stereotactic injection using standard procedures approved by the Stanford University Administrative Panel on Laboratory Animal Care. Briefly, animals were anesthetized with a mixture of ketamine (75 mg/kg body weight) and dexmedetomidine (0.375 mg/kg body weight) by intraperitoneal injection. Dissociated Neuronal Cultures Dissociated hippocampal cultures were prepared from newborn C57BL/6 mice as previously described (Ahmad et al., 2012). 5/2/2018 Pim - The species of the overexpressed Syntaxin 3 is not stated in the paper.
Gene products: Stx3

Annotated activities:
1. activity of Stx3 [PMID 23395379]
   part of: exocytic insertion of neurotransmitter receptor to postsynaptic membrane (occurs in Schaffer collateral - CA1 synapse) [PMID 23395379]
2. activity of Stx3 [PMID 23395379]
   part of: exocytic insertion of neurotransmitter receptor to postsynaptic membrane (occurs in glutamatergic synapse (part of hippocampal formation)) [PMID 23395379]